MNXR150055: pseudobaptigenin synthase

Reaction: calycosin + a reduced flavin + O2 = pseudobaptigenin + an oxidized flavin + 2 H2O
Not balanced or not checked.
Compounds:
- calycosin (MNXM1815; chebi:77992), C16H11O5, charge -1, SMILES COC1=C(O)C=C(C2=COC3=C(C=CC([O-])=C3)C2=O)C=C1
- a reduced flavin (MNXM728238; chebi:62787), C12H11N4O2*, charge 0, SMILES [*]N1C2=CC(C)=C(C)C=C2NC2=C1NC(=O)NC2=O
- O2 (MNXM735438; chebi:15379), O2, charge 0, SMILES O=O
- pseudobaptigenin (MNXM3346; chebi:78327), C16H9O5, charge -1, SMILES O=C1C(C2=CC3=C(C=C2)OCO3)=COC2=CC([O-])=CC=C12
- an oxidized flavin (MNXM729100; chebi:60531), C12H8N4O2*, charge -1, SMILES [*]N1C2=CC(C)=C(C)C=C2N=C2C(=O)[N-]C(=O)N=C21
- H2O (WATER; mnx:WATER), H2O, charge 0, SMILES [H]O[H]
EC numbers: 1.14.19.63 (pseudobaptigenin synthase)

The same reaction in each source database:
- MetaCyc RXN-3763: calycosin + a reduced [NADPH-hemoprotein reductase] + dioxygen => pseudobaptigenin + an oxidized [NADPH-hemoprotein reductase] + 2 H2O
